N-terminal-PPK (cpd27619) in ModelSEED biochemistry

formula C16H29N4O3R, charge 2; SMILES *C(=O)[C@H](CCCC[NH3+])NC(=O)[C@@H]1CCCN1C(=O)[C@@H]1CCC[NH2+]1

Synonyms: N-terminal L-prolyl-L-prolyl-L-lysine residue; an N-terminal-PPK-[protein]

MetaCyc N-terminal-PPK; ChEBI 138059

Consumed in:
- 2 S-Adenosyl-L-methionine + N-terminal-PPK <=> 2 S-Adenosyl-homocysteine + 2 H+ + NN-dimethyl-terminal-PPK (rxn23482, EC 2.1.1.244)
- S-Adenosyl-L-methionine + N-terminal-PPK <=> S-Adenosyl-homocysteine + H+ + N-methyl-terminal-PPK (rxn23483, EC 2.1.1.-)